Complex: High-throughput cluster 6
Organism: Saccharomyces cerevisiae S288C
Source: YHTP2008, clusters from affinity purification and mass spectrometry

Subunits:
ACT1
ANC1
AOR1
ARP4
ARP5
ARP6
ARP8
EAF3
EAF5
EAF6
EPL1
ESA1
FUN36
GOD1
IES1
IES2
IES3
IES5
INO80
NHP10
RVB1
RVB2
SWR1
VID21
VPS71
VPS72
YAF9
YCR060W
YHR034C
YLR385C
YNG2
YNL136W

Related known complex: NuA4 histone acetyltransferase complex; SWR1 complex; INO80 complex; 